N-(4-methoxybenzyl)-N'-(5-nitro-1,3-thiazol-2-yl)urea
organism not stated, Comparative Toxicogenomics Database, MeSH C479831

N-(4-methoxybenzyl)-N'-(5-nitro-1,3-thiazol-2-yl)urea results in decreased activity of protein:
- GSK3B (PMID 20540935)
